Organism: Homo sapiens
Source: DisGeNet, disease

Members (5):
1. AQP1, CFTR, PKHD1, SCT, SLC4A2

Category: Choledochal Cyst